Reaction: D-glucose (MNXM1364061) + alpha-D-glucose 1-phosphate (MNXM1364214) = Laminaribiose (MNXM732733) + phosphate (MNXM9)
Not balanced or not checked.

The same reaction in each source database:
- KEGG: Laminaribiose + Orthophosphate <=> D-Glucose + D-Glucose 1-phosphate

Names: 3-beta-D-glucosyl-D-glucose:phosphate alpha-D-glucosyltransferase; laminaribiose phosphorylase
EC numbers: 2.4.1.31 (laminaribiose phosphorylase)
Source identifiers: KEGG R06058
MetaNetX MNXR147106
